Pathway figure: Airway smooth muscle function in asthma
Paper: Airway smooth muscle function in asthma. Dora (Jun Ping) Xiong, et al. Front Physiol. 2022;13:993406. PMC9581182, F2

Caption: Molecular pathways underlying ASM contraction and relaxation. The activation of G-coupled protein receptors such as muscarinic and histamine receptors leads to subsequent interaction and activation of phospholipase C (PLC) which promotes the hydrolysis of phosphatidylinositol 4,5-bisphosphate (PIP2) into inositol 1,4,5-trisphosphate (IP3) and diacylglycerol (DAG). IP3 interacts with IP3-gated channels on the SR to induce Ca2+ efflux into the cytoplasmic space. Ryanodine receptors (RyR’s) on the SR also become activated to release Ca2+. In the cytoplasmic space, Ca2+ binds to calmodulin (CaM) which activates it so that it may activate myosin light chain kinase (MLCK) which phosphorylates and activates the myosin regulatory light chain (LC20) of myosin to initiate cross-bridge cycling and thus muscle contraction. LC20 is dephosphorylated and thus inhibited by myosin light chain phosphatase (MLCP), but this dephosphorylation is inhibited by two pathways–including the Rho-kinase pathway which is stimulated by the activated GPCR and a CPI-17 pathway which is activated by protein kinase C. Muscle relaxation can be induced by stimulation of a β2-receptor which leads to the activation of adenylyl cyclase (AC) which catalyzes the formation of cyclic AMP (cAMP). cAMP binds and activates PKA which carries out various regulatory activities such as inhibiting MLCK, PLC, and IP3-gated channels, and activating Ca2+-gated potassium channels in the cellular membrane to release K+ which hyperpolarizes the cell. Created with BioRender.com.
